Regulated entity: VIM
Type: protein
Organism: Homo sapiens
Identifier: P08670
Protein name: Vimentin

Curated causal relations that act on it:
TOR1AIP1 (Torsin-1A-interacting protein 1) up-regulates the activity of VIM by binding.
  Evidence (PMID 16361107; Homo sapiens, fibroblast): Co-immune precipitation studies revealed association between vimentin and torsinA in a complex. these studies suggest that mutant torsinA interferes with cytoskeletal events involving vimentin, possibly by restricting movement of these particles/filaments, and hence may affect development of neuronal pathways in the brain.

AKT (protein family: AKT1, AKT2, AKT3) stabilizes VIM by phosphorylation at Ser39 (TTSTRTYsLGSALRP).
  Evidence (PMID 20856200; Homo sapiens): The binding of akt (tail region) to vim (head region) results in vim ser39 phosphorylation enhancing the ability of vim to induce motility and invasion while protecting vim from caspase-induced proteolysis.

AKT1 (RAC-alpha serine/threonine-protein kinase) stabilizes VIM by phosphorylation at Ser39 (TTSTRTYsLGSALRP).
  Evidence (PMID 20856200; Homo sapiens): The binding of akt (tail region) to vim (head region) results in vim ser39 phosphorylation enhancing the ability of vim to induce motility and invasion while protecting vim from caspase-induced proteolysis.

CDK5 (Cyclin-dependent kinase 5) up-regulates the activity of VIM by phosphorylation at Ser56 (SRSLYASsPGGVYAT).
  Evidence (PMID 21465480; Homo sapiens): Cdk5 mediates vimentin Ser56 phosphorylation during GTP-induced secretion by neutrophils.

PLK1 (Serine/threonine-protein kinase PLK1) up-regulates VIM by phosphorylation at Ser83 (GVRLLQDsVDFSLAD).
  Evidence (PMID 18056432; Homo sapiens, breast cancer cell): We observed that plk1 phosphorylates vimentin on ser82, which in turn regulates cell surface levels of 1 integrin.

PRKCB (Protein kinase C beta type) up-regulates the quantity of VIM by phosphorylation.
  Evidence (PMID 23974215; Homo sapiens): PKCbeta induces vimentin phosphorylation in MCP-1-activated human monocytes.

PRKCI (Protein kinase C iota type) up-regulates the activity of VIM by phosphorylation at Ser34 (SRSYVTTsTRTYSLG).
  Evidence (PMID 33525953; Homo sapiens, prostate cancer cell line): Results suggest that aPKCs target multiple activation sites (Ser33/39/56) on Vimentin and therefore is essential for VIF dynamics regulation during the metastasis of prostate cancer cells.

PRKCZ (Protein kinase C zeta type) up-regulates the activity of VIM by phosphorylation at Ser34 (SRSYVTTsTRTYSLG).
  Evidence (PMID 33525953; Homo sapiens, prostate cancer cell line): Results suggest that aPKCs target multiple activation sites (Ser33/39/56) on Vimentin and therefore is essential for VIF dynamics regulation during the metastasis of prostate cancer cells.

ERG (Transcriptional regulator ERG) increases the expression of VIM by transcriptional regulation (indirect).
  Evidence (PMID 8895512; Homo sapiens, MCF-7 cell, MDA-MB-231 cell): Our results suggest that PEA3 specifically transactivates vimentin promoter through PEA3 site. Among members of the ETS transcription factor family only Erg showed ability to transactivate vimentin promoter besides PEA3.

ETV4 (ETS translocation variant 4) increases the expression of VIM by transcriptional regulation (indirect).
  Evidence (PMID 8895512; Homo sapiens, MCF-7 cell, MDA-MB-231 cell): Our results suggest that PEA3 specifically transactivates vimentin promoter through PEA3 site. Among members of the ETS transcription factor family only Erg showed ability to transactivate vimentin promoter besides PEA3.

LEF1 (Lymphoid enhancer-binding factor 1) increases the expression of VIM by transcriptional regulation.
  Evidence (PMID 28670499; Homo sapiens): LEF1 is essential in stem cell maintenance and organ development, especially in its role in epithelial-mesenchymal transition (EMT) by activating the transcription of hallmark EMT effectors including N-Cadherin, Vimentin, and Snail.

SNAI1 (Zinc finger protein SNAI1) increases the expression of VIM by transcriptional regulation.
  Evidence (PMID 34638469; Homo sapiens): These signalling cascades are also implicated in the induction of EMT via the transcriptional control of EMT-associated transcription factors, such as SNAI1, TWIST, ZEB1, SLUG and TCF3 leading to vimentin expression, as described above (Figure 2).

SNAI2 (Zinc finger protein SNAI2) increases the expression of VIM by transcriptional regulation.
  Evidence (PMID 34638469; Homo sapiens): These signalling cascades are also implicated in the induction of EMT via the transcriptional control of EMT-associated transcription factors, such as SNAI1, TWIST, ZEB1, SLUG and TCF3 leading to vimentin expression, as described above (Figure 2).

TCF7 (Transcription factor 7) increases the expression of VIM by transcriptional regulation.
  Evidence (PMID 40025258; Homo sapiens): Specifically, TCF7 knockdown resulted in decreased levels of N-cadherin, Vimentin, Snail, and Fibronectin 1 (FN1), whereas TCF7 overexpression led to an increase in these proteins (Fig. 3C).

TWIST1 (Twist-related protein 1) increases the expression of VIM by transcriptional regulation.
  Evidence (PMID 34638469; Homo sapiens): These signalling cascades are also implicated in the induction of EMT via the transcriptional control of EMT-associated transcription factors, such as SNAI1, TWIST, ZEB1, SLUG and TCF3 leading to vimentin expression, as described above (Figure 2).

ZEB1 (Zinc finger E-box-binding homeobox 1) increases the expression of VIM by transcriptional regulation.
  Evidence (PMID 34638469; Homo sapiens): These signalling cascades are also implicated in the induction of EMT via the transcriptional control of EMT-associated transcription factors, such as SNAI1, TWIST, ZEB1, SLUG and TCF3 leading to vimentin expression, as described above (Figure 2).

AURKB (Aurora kinase B) down-regulates VIM by phosphorylation at Ser73 (SAVRLRSsVPGVRLL).
  Evidence (PMID 12458200; Homo sapiens): By identifying eight aurora-b phosphorylation sites on vimentin in vitro, we have demonstrated that vimentin-ser-72 is an in vitrophosphorylation site of aurora-b. in vitro analyses revealed that aurora-b phosphorylates vimentin at approximately 2 mol phosphate/mol of substrate for 30 min and that this phosphorylation dramatically inhibits vimentin filament formation.

CDK1 (Cyclin-dependent kinase 1) down-regulates VIM by phosphorylation at Ser55 (TSRSLYAsSPGGVYA).
  Evidence (PMID 7983050; Homo sapiens): These results strongly suggest that cdc2 kinase is the kinase which phosphorylates vimentin ser55 in the entire cytoplasm during mitosis and that the appearance of immunoreactivities with antibody 4a4 in cell staining indeed reflect the vimentin phosphorylation by cdc2 kinase. immunofluorescent evidence using antibody 4a4 and biochemical analysis using vimentin ser55 peptide showed that the degree of disassembly of vimentin filament of various cell types at early mitotic phase correlated well with the amount of mitotically activated cdc2 kinase.

PAK (protein family: PAK1, PAK2) down-regulates the activity of VIM by phosphorylation.
  Evidence (PMID 11895474; in vitro; inferred from 70% family members): In vitro analyses revealed that vimentin served as an excellent substrate for PAK. This phosphorylated vimentin lost the potential to form 10 nm filaments. We identified Ser25, Ser38, Ser50, Ser65 and Ser72 in the amino-terminal head domain as the major phosphorylation sites on vimentin for PAK.

PAK2 (Serine/threonine-protein kinase PAK 2) down-regulates the activity of VIM by phosphorylation at Ser26 (GTASRPSsSRSYVTT), Ser73 (SAVRLRSsVPGVRLL), Ser39 (TTSTRTYsLGSALRP), Ser66 (GVYATRSsAVRLRSS).
  Evidence (PMID 11895474; in vitro): In vitro analyses revealed that vimentin served as an excellent substrate for PAK. This phosphorylated vimentin lost the potential to form 10 nm filaments. We identified Ser25, Ser38, Ser50, Ser65 and Ser72 in the amino-terminal head domain as the major phosphorylation sites on vimentin for PAK.

PRKACA (cAMP-dependent protein kinase catalytic subunit alpha) down-regulates the activity of VIM by phosphorylation at Ser7 (sSSSYRRM), Ser25 (PGTASRPsSSRSYVT), Ser66 (GVYATRSsAVRLRSS), Ser47 (LGSALRPsTSRSLYA), Ser51 (LRPSTSRsLYASSPG), Ser39 (TTSTRTYsLGSALRP).
  Evidence (PMID 2500966; in vitro): Ser-46 was phosphorylated preferentially by cAMP-dependent protein kinase. Both kinases reacted with Ser-6, Ser-24, Ser-38, Ser-50, and Ser-65. Domain- and sequence-specific phosphorylation of vimentin induces disassembly of the filament structure.

PRKCA (Protein kinase C alpha type) destabilizes VIM by phosphorylation at Ser27 (TASRPSSsRSYVTTS), Ser66 (GVYATRSsAVRLRSS), Ser51 (LRPSTSRsLYASSPG), Ser9 (STRSVSSsSYRRMFG), Ser7 (sSSSYRRM), Ser22 (FGGPGTAsRPSSSRS), Ser26 (GTASRPSsSRSYVTT), Ser42 (TRTYSLGsALRPSTS), Ser34 (SRSYVTTsTRTYSLG), Ser10 (TRSVSSSsYRRMFGG).
  Evidence (PMID 2500966; in vitro): We reported that stoichiometric phosphorylation by either cAMP-dependent protein kinase or protein kinase C induces disassembly of vimentin filaments. In the present work, we attempted to identify the sites of vimentin phosphorylated by each protein kinase. Sequential analysis of the purified phosphopeptides, together with the known primary sequence, revealed that Ser-8, Ser-9, Ser-20, Ser-25, Ser-33, and Ser-41 were specifically phosphorylated by protein kinase C, whereas Ser-46 was phosphorylated preferentially by cAMP-dependent protein kinase. Both kinases reacted with Ser-6, Ser-24, Ser-38, Ser-50, and Ser-65.

PRKCA (Protein kinase C alpha type) down-regulates the activity of VIM by phosphorylation at Ser39 (TTSTRTYsLGSALRP).
  Evidence (PMID 2500966): We reported that stoichiometric phosphorylation by either cAMP-dependent protein kinase or protein kinase C induces disassembly of vimentin filaments. In the present work, we attempted to identify the sites of vimentin phosphorylated by each protein kinase. Sequential analysis of the purified phosphopeptides, together with the known primary sequence, revealed that Ser-8, Ser-9, Ser-20, Ser-25, Ser-33, and Ser-41 were specifically phosphorylated by protein kinase C, whereas Ser-46 was phosphorylated preferentially by cAMP-dependent protein kinase. Both kinases reacted with Ser-6, Ser-24, Ser-38, Ser-50, and Ser-65.

ROCK1 (Rho-associated protein kinase 1) down-regulates the activity of VIM by phosphorylation at Ser72 (SSAVRLRsSVPGVRL).
  Evidence (PMID 9565595; Chlorocebus aethiops, COS-7 cell): We found that vimentin, the most widely expressed intermediate filament protein, served as an excellent substrate for Rho-associated kinase (Rho-kinase) and that vimentin phosphorylated by Rho-kinase lost its ability to form filaments in vitro. Two amino-terminal sites on vimentin, Ser38 and Ser71, were identified as the major phosphorylation sites for Rho-kinase, and Ser71 was the most favored and unique phosphorylation site for Rho-kinase in vitro.

hsa-miR-148a-3p (microRNA) represses the expression of VIM by post transcriptional regulation (indirect).
  Evidence (PMID 33026174; Homo sapiens, CAPAN-2 cell): MiR-148a-3p overexpression increased the expression of E-cadherin, accompanying decreased N-cadherin and vimentin expression.

hsa-miR-30a-3p (microRNA) represses the expression of VIM by post transcriptional regulation.
  Evidence (PMID 26675258; Homo sapiens, OV-2008 cell): The overexpression of miR-30a restored E-cadherin levels, and inhibited the expression of both vimentin and Snail.

hsa-mir-494-3p (microRNA) represses the expression of VIM by post transcriptional regulation.
  Evidence (PMID 25955111; Homo sapiens, breast cancer cell): In the present study, significant upregulation of E-cadherin and downregulation of N-cadherin, vimentin and α-SMA were observed in the miR-494 mimic-transfected cells compared to the control cells, indicating suppression of EMT following miR-494 transfection in breast cancer cells.

RNF208 (RING finger protein 208) destabilizes VIM by ubiquitination at Lys97 (DAINTEFkNTRTNEK).
  Evidence (PMID 31862882; Homo sapiens, MDA-MB-231 cell): Here, we show that RING finger protein 208 (RNF208) decreases the stability of soluble Vimentin protein through a polyubiquitin-mediated proteasomal degradation pathway, thereby suppressing metastasis of TNBC cells

CAMK2D (Calcium/calmodulin-dependent protein kinase type II subunit delta) acts, with unknown effect, on VIM by phosphorylation at Ser83 (GVRLLQDsVDFSLAD).
  Evidence (PMID 16140754; Vero cell): Interestingly, viral DNA replication also resulted in the activation of calcium calmodulin-dependent protein kinase II (CaM kinase II) and phosphorylation of the N-terminal domain of vimentin on serine 82. Immunostaining showed that vimentin within the cage was phosphorylated on serine 82.

PAK1 (Serine/threonine-protein kinase PAK 1) acts, with unknown effect, on VIM by phosphorylation at Ser56 (SRSLYASsPGGVYAT).
  Evidence (PMID 15766329; Homo sapiens, muscle, smooth muscle): In the present study, pak1 was able to phosphorylate vimentin on ser-56 in vitro.